# Mitochondrial di- and tri-carboxylic acid transporter subfamily
Class: transporter

Members:
Mitochondrial citrate transporter: SLC25A1 (solute carrier family 25 member 1)
Mitochondrial dicarboxylate transporter: SLC25A10 (solute carrier family 25 member 10)
Mitochondrial oxoglutarate carrier: SLC25A11 (solute carrier family 25 member 11)
Mitochondrial oxodicarboxylate carrier: SLC25A21 (solute carrier family 25 member 21)
SLC25A34: SLC25A34 (solute carrier family 25 member 34)
SLC25A35: SLC25A35 (solute carrier family 25 member 35)